Salb-GEM: Cofactor and Prosthetic Group Biosynthesis, Porphyrin and Chlorophyll Metabolism
Organism: Streptomyces albus J1074
1 reaction and 1 gene.
The model file names no subsystems; reactions are grouped by the subsystem or pathway that their identifiers have in BiGG, VMH, KEGG or MetaCyc, so a group may be only a fragment of its pathway.

1. cobaltochelatase, EC 6.6.1.2
   ATP + Co2+ + H2O + Hydrogenobyrinate a,c diamide → ADP + Cob(II)yrinate a,c diamide + 2 H+ + Phosphate  (cytoplasm)
   Genes: XNR_4667
   Note: Included by getModelFromHomology